HOXB13
Organism: Homo sapiens
Identifier: Q92826
Protein name: Homeobox protein Hox-B13

Regulation collected from pathway and interaction resources:
Signalling regulators without a cited paper, each inhibits HOXB13: YY1 [Wang]
DNMT3B (DNA (cytosine-5)-methyltransferase 3B) represses transcription of HOXB13 [ExTRI, SIGNOR; PMID 22808286]
EZH2 (Histone-lysine N-methyltransferase EZH2) represses transcription of HOXB13 [ExTRI, SIGNOR, TRRUST; PMID 22808286]
HDAC4 (Histone deacetylase 4) represses transcription of HOXB13 [NTNU.Curated, SIGNOR, TRRUST; PMID 19013255]
YY1 (Transcriptional repressor protein YY1) represses transcription of HOXB13 [ExTRI, NTNU.Curated, SIGNOR, TRRUST, DoRothEA confidence D; PMID 19013255]
Binding partners, no direction known: MEIS1 [HINT, HPRD; PMID 28473536, 9343407]

Intercellular roles and location: intracellular